Lipid IV(A) biosynthesis in Photobacterium profundum (strain SS9)

Class: Glycolipid biosynthesis

Sub-pathway: lipid IV(A) from (3R)-3-hydroxytetradecanoyl-[acyl-carrier-protein] and UDP-N-acetyl-alpha-D-glucosamine
Step 2 of 6: UDP-3-O-acyl-N-acetylglucosamine deacetylase, gene lpxC (PBPRA3210), UniProt Q6LMG1, EC 3.5.1.108
  a UDP-3-O-[(3R)-3-hydroxyacyl]-N-acetyl-alpha-D-glucosamine + H2O = a UDP-3-O-[(3R)-3-hydroxyacyl]-alpha-D-glucosamine + acetate [RHEA:67816]
  Cofactors: Zn(2+)
  Function: Catalyzes the hydrolysis of UDP-3-O-myristoyl-N-acetylglucosamine to form UDP-3-O-myristoylglucosamine and acetate, the committed step in lipid A biosynthesis.
  Evidence for the pathway: by sequence model
Step 4 of 6: UDP-2,3-diacylglucosamine hydrolase, gene lpxH (PBPRA1096), UniProt Q6LT69, EC 3.6.1.54
  UDP-2-N,3-O-bis[(3R)-3-hydroxytetradecanoyl]-alpha-D-glucosamine + H2O = 2-N,3-O-bis[(3R)-3-hydroxytetradecanoyl]-alpha-D-glucosaminyl 1-phosphate + UMP + 2 H(+) [RHEA:25213]
  Cofactors: Mn(2+)
  Location: Cell inner membrane; Peripheral membrane protein; Cytoplasmic side
  Function: Hydrolyzes the pyrophosphate bond of UDP-2,3-diacylglucosamine to yield 2,3-diacylglucosamine 1-phosphate (lipid X) and UMP by catalyzing the attack of water at the alpha-P atom. Involved in the biosynthesis of lipid A, a phosphorylated glycolipid that anchors the lipopolysaccharide to the outer membrane of the cell.
  Evidence for the pathway: by sequence model
Step 6 of 6: Tetraacyldisaccharide 4'-kinase, gene lpxK (PBPRA2384), UniProt Q6LPK7, EC 2.7.1.130
  a lipid A disaccharide + ATP = a lipid IVA + ADP + H(+) [RHEA:67840]
  Function: Transfers the gamma-phosphate of ATP to the 4'-position of a tetraacyldisaccharide 1-phosphate intermediate (termed DS-1-P) to form tetraacyldisaccharide 1,4'-bis-phosphate (lipid IVA).
  Evidence for the pathway: by sequence model
